Organism: Acidobacterium capsulatum (strain ATCC 51196 / DSM 11244 / BCRC 80197 / JCM 7670 / NBRC 15755 / NCIMB 13165 / 161)

Sub-pathway: protein N(6)-(lipoyl)lysine from octanoyl-[acyl-carrier-protein]
Step 1 of 2: Octanoyltransferase, gene lipB (ACP_2861), UniProt C1F3S1, EC 2.3.1.181
  octanoyl-[ACP] + L-lysyl-[protein] = N(6)-octanoyl-L-lysyl-[protein] + holo-[ACP] + H(+) [RHEA:17665]
  Location: Cytoplasm
  Function: Catalyzes the transfer of endogenously produced octanoic acid from octanoyl-acyl-carrier-protein onto the lipoyl domains of lipoate-dependent enzymes. Lipoyl-ACP can also act as a substrate although octanoyl-ACP is likely to be the physiological substrate.
  Evidence for the pathway: by sequence model

Pathway: protein lipoylation via endogenous pathway (protein modification) in Acidobacterium capsulatum (strain ATCC 51196 / DSM 11244 / BCRC 80197 / JCM 7670 / NBRC 15755 / NCIMB 13165 / 161).
